MNXR154682: Asparagine-oxo-acid transaminase

Reaction: 2-oxosuccinamate + L-alanine = L-asparagine + pyruvate
Mass and charge balanced.
Compounds:
- 2-oxosuccinamate (MNXM1091726; chebi:57735), C4H4NO4, charge -1, SMILES NC(=O)CC(=O)C(=O)[O-]
- L-alanine (MNXM1105732; chebi:57972), C3H7NO2, charge 0, SMILES C[C@H]([NH3+])C(=O)[O-]
- L-asparagine (MNXM1107821; chebi:58048), C4H8N2O3, charge 0, SMILES NC(=O)C[C@H]([NH3+])C(=O)[O-]
- pyruvate (MNXM23; chebi:15361), C3H3O3, charge -1, SMILES CC(=O)C(=O)[O-]

The same reaction in each source database:
- BiGG AOATA_h (Asparagine-oxo-acid transaminase): L-Alanine + 2-Oxosuccinamate = Pyruvate + L-Asparagine
- BiGG AOATA_m (Asparagine-oxo-acid transaminase): L-Alanine + 2-Oxosuccinamate = L-Asparagine + Pyruvate
- Rhea 68372: L-asparagine + pyruvate = 2-oxosuccinamate + L-alanine
